Pathway: L-rhamnose metabolism
Organism: Escherichia coli O17:K52:H18 (strain UMN026 / ExPEC)

Class: Carbohydrate metabolism

Member: L-rhamnose mutarotase, gene rhaM (ECUMN_4429), UniProt B7NFJ9, EC 5.1.3.32
  alpha-L-rhamnose = beta-L-rhamnose [RHEA:25584]
  Location: Cytoplasm
  Function: Involved in the anomeric conversion of L-rhamnose.
  Evidence for the pathway: by sequence model
